Organism: Staphylococcus aureus (strain MW2)

Sub-pathway: NH(3) and pyruvate from L-alanine
Step 1 of 1: Alanine dehydrogenase 1, gene ald1 (MW1328), UniProt Q8NWQ3, EC 1.4.1.1
  L-alanine + NAD(+) + H2O = pyruvate + NH4(+) + NADH + H(+) [RHEA:18405]
Step 1 of 1: Alanine dehydrogenase 2, gene ald2 (MW1652), UniProt Q8NW54, EC 1.4.1.1
  L-alanine + NAD(+) + H2O = pyruvate + NH4(+) + NADH + H(+) [RHEA:18405]
  Function: May play a role in cell wall synthesis as L-alanine is an important constituent of the peptidoglycan layer.

Pathway: L-alanine degradation via dehydrogenase pathway (amino-acid degradation) in Staphylococcus aureus (strain MW2).
